Short-chain fatty acid metabolism in Escherichia coli (strain K12)

Class: Lipid metabolism

Member: Acetate CoA-transferase subunit beta, gene atoA (b2222), UniProt P76459, EC 2.8.3.8
  an acyl-CoA + acetate = a carboxylate + acetyl-CoA [RHEA:13381] PMID:1103739, PMID:1103741, PMID:3025185
  acetoacetate + acetyl-CoA = acetoacetyl-CoA + acetate [RHEA:27806] PMID:1103739, PMID:1103741, PMID:3025185
  butanoate + acetyl-CoA = butanoyl-CoA + acetate [RHEA:30071] PMID:1103739
  acetoacetate + butanoyl-CoA = acetoacetyl-CoA + butanoate [RHEA:12961] PMID:1103739
  Regulation: Inhibited by p-chloromercuribenzoate.
  Location: Cytoplasm
  Function: Coenzyme A transferase which is involved in short-chain fatty acid degradation and catalyzes the activation of short-chain fatty acids to their respective CoA thiolesters (PubMed:1103739, PubMed:3025185). During acetoacetate degradation, catalyzes the transfer of CoA from acetyl-CoA to acetoacetate by a mechanism involving a covalent enzyme-CoA compound as a reaction intermediate (PubMed:1103741). Utilizes a variety of short chain acyl-CoA and carboxylic acid substrates but exhibits maximal activity with normal and 3-keto substrates (PubMed:1103739).
  Evidence for the pathway: curator inference (PMID:3025185)
Member: Acetate CoA-transferase subunit alpha, gene atoD (b2221), UniProt P76458, EC 2.8.3.8
  an acyl-CoA + acetate = a carboxylate + acetyl-CoA [RHEA:13381] PMID:1103739, PMID:1103741, PMID:3025185
  acetoacetate + acetyl-CoA = acetoacetyl-CoA + acetate [RHEA:27806] PMID:1103739, PMID:1103741, PMID:3025185
  butanoate + acetyl-CoA = butanoyl-CoA + acetate [RHEA:30071] PMID:1103739
  acetoacetate + butanoyl-CoA = acetoacetyl-CoA + butanoate [RHEA:12961] PMID:1103739
  Regulation: Inhibited by p-chloromercuribenzoate.
  Location: Cytoplasm
  Function: Coenzyme A transferase which is involved in short-chain fatty acid degradation and catalyzes the activation of short-chain fatty acids to their respective CoA thiolesters (PubMed:1103739, PubMed:3025185). During acetoacetate degradation, catalyzes the transfer of CoA from acetyl-CoA to acetoacetate by a mechanism involving a covalent enzyme-CoA compound as a reaction intermediate (PubMed:1103741). Utilizes a variety of short chain acyl-CoA and carboxylic acid substrates but exhibits maximal activity with normal and 3-keto substrates (PubMed:1103739).
  Evidence for the pathway: curator inference (PMID:3025185)
